MNXR173591: 1-O-feruloyl-beta-D-glucose:amaranthin feruloyltransferase

Reaction: beta-D-glucose + Celosianin II = Amaranthin + 1-O-[(E)-feruloyl]-beta-D-glucose
Mass and charge balanced.
Compounds:
- beta-D-glucose (MNXM1364060; chebi:15903), C6H12O6, charge 0, SMILES OC[C@H]1O[C@@H](O)[C@H](O)[C@@H](O)[C@@H]1O
- Celosianin II (MNXM1372465; seedM:cpd05449), C40H39N2O22, charge -3, SMILES COC1=CC(/C=C/C(=O)O[C@H]2[C@H](O[C@H]3[C@H](OC4=CC5=C(C=C4O)/[N+](=C/CC4=CC(C(=O)[O-])=N[C@H](C(=O)[O-])C4)[C@H](C(=O)[O-])C5)O[C@H](CO)[C@@H](O)[C@@H]3O)O[C@H](C(=O)[O-])[C@@H](O)[C@@H]2O)=CC=C1O
- Amaranthin (MNXM1371746; seedM:cpd05444), C30H31N2O19, charge -3, SMILES O=C([O-])C1=N[C@H](C(=O)[O-])CC(C/C=[N+]2/C3=CC(O)=C(O[C@@H]4O[C@H](CO)[C@@H](O)[C@H](O)[C@H]4O[C@@H]4O[C@H](C(=O)[O-])[C@@H](O)[C@H](O)[C@H]4O)C=C3C[C@H]2C(=O)[O-])=C1
- 1-O-[(E)-feruloyl]-beta-D-glucose (MNXM13920; chebi:81321), C16H20O9, charge 0, SMILES COC1=CC(/C=C/C(=O)O[C@@H]2O[C@H](CO)[C@@H](O)[C@H](O)[C@H]2O)=CC=C1O
EC numbers: 2.3.1.-

The same reaction in each source database:
- ModelSEED rxn15802 (1-O-feruloyl-beta-D-glucose:amaranthin feruloyltransferase; R08819): Amaranthin + 1-Feruloyl-D-glucose = beta-D-Glucose + Celosianin II
